Cell shifts its metabolism from FAO-dependent oxidative phosphorylation (OXPHOS) to a predominantly glycolytic pathway in SIMI
The Role of Mitochondrial Dysfunction and Inflammatory Response in the Pathogenesis of Sepsis-Induced Myocardial Injury: A Mechanistic Study. An-Bu Liu, et al. J Inflamm Res. 2025;18(NA). PMC12582404, F6

The cell shifts its metabolism from FAO-dependent oxidative phosphorylation (OXPHOS) to a predominantly glycolytic pathway in SIMI. During sepsis, cells undergo a metabolic shift from FAO-driven OXPHOS to glycolysis. Glycolysis generates ATP by producing pyruvate, which is subsequently converted to lactate, thereby fulfilling the energy demands of the immune response. Black or blue colored arrows present for direct processes. Black colored dotted squared box present for respiratory chain or aerobic glycolysis process
